YAP7 (SGD:S000005388)
GO-CAM causal activity model. Organism: Saccharomyces cerevisiae S288C.

Annotated activities:
- YAP7 acts in positive regulation of transcription by RNA polymerase II [sequence similarity: PMID 9372930]
- YAP7 has sequence-specific DNA binding [direct assay: PMID 20802496]
Other statements:
- YAP7 (located in nucleus) [sequence similarity: PMID 9372930]